Type: protein
Organism: Homo sapiens

Targets:
1. [this protein] is a component of Signal peptidase complex, SEC11A variant (complex). PMID 34388369
2. [this protein] is a component of Signal peptidase complex, SEC11C variant (complex). PMID 34388369

Regulator: SPCS1
Identifier: Q9Y6A9
Protein name: Signal peptidase complex subunit 1